(S)-beta-bisabolene synthase
EC 4.2.3.55
Class: Lyases > Carbon-oxygen lyases > Acting on phosphates
Systematic name: (2E,6E)-farnesyl-diphosphate diphosphate-lyase [(S)-beta-bisabolene-forming]

[Reaction]
- (2E,6E)-farnesyl diphosphate = (S)-beta-bisabolene + diphosphate

[Reactions in KEGG]
- trans,trans-Farnesyl diphosphate <=> (S)-beta-Bisabolene + Diphosphate (R09623)

[Substrates]
- (2E,6E)-farnesyl diphosphate

[Products]
- (S)-beta-bisabolene; diphosphate

[Pathways]
- Sesquiterpenoid and triterpenoid biosynthesis (map00909)

[Comment]
- The synthesis of (S)-beta-macrocarpene from (2E,6E)-farnesyl diphosphate proceeds in two steps. The first step is the cyclization to (S)-beta-bisabolene. The second step is the isomerization to (S)-beta-macrocarpene (cf. EC 5.5.1.17, (S)-beta-macrocarpene synthase). The enzyme requires Mg2+ or Mn2+ for activity.

[Orthologs]
- (S)-beta-bisabolene synthase (K15794)

[History]
- EC 4.2.3.55 created 2011

[References]
- Fujisawa M et al. Cloning and characterization of a novel gene that encodes (S)-beta-bisabolene synthase from ginger, Zingiber officinale. Planta 232:121-30 (2010) PMID:20229191
